rpa1 (ZFIN:ZDB-GENE-030912-3)
GO-CAM causal activity model. Organism: Danio rerio.

Annotated activities:
- rpa1 acts causally upstream of or within heart development [mutant phenotype: PMID 19652097]